MIR10A (Homo sapiens): relations recorded in Comparative Toxicogenomics Database

MIR10A is affected by 17beta-estradiol [PMID 30328349]; Arsenic Trioxide [PMID 22072212]; Carbon [PMID 26068961]; Mercury [PMID 26252056]; all-trans-retinoic acid [PMID 23903816]; arsenite(3-) [PMID 22728250]; benzo[a]pyrene [PMID 27901495]; formaldehyde [PMID 21147603]; hydrogen peroxide [PMID 26339600]; lead(0) [PMID 26252056]; paraquat [PMID 25314302]; progesterone [PMID 30328349].